SynGO synapse annotation of Pi4k2a
GO-CAM causal activity model. Organism: Mus musculus.
Rationale: Figure 4a: PI4KIIα immunoperoxidase labeling in the active zone of axon terminals forming asymmetric, axospinous synapses in the dentate gyrus of a wild-type mouse. Experimental description: M&M: "Cerebrocortical neurons were cultured from postnatal day 4 (P4) mice" antibody: "rabbit polyclonals against PI4KIIα peptide 51-71 PGHDRERQPLLDRARGAAAQ (Uniprot/Swiss-Prot entry Q99M64 [P4K2A_RAT] UniProtKB/Swiss-Prot) generated in this study"

Annotated activities:
1. activity of Pi4k2a [PMID 21998198]
   occurs in: presynaptic active zone (part of glutamatergic synapse (part of hippocampal formation)) [PMID 21998198]

Gene products: Pi4k2a